Organism: Shewanella putrefaciens (strain CN-32 / ATCC BAA-453)

Member: Phosphate acyltransferase, gene plsX (Sputcn32_1579), UniProt A4Y5S1, EC 2.3.1.274
  a fatty acyl-[ACP] + phosphate = an acyl phosphate + holo-[ACP] [RHEA:42292]
  Location: Cytoplasm
  Evidence for the pathway: by sequence model
Member: Glycerol-3-phosphate acyltransferase, gene plsY (Sputcn32_1109), UniProt A4Y4F4, EC 2.3.1.275
  an acyl phosphate + sn-glycerol 3-phosphate = a 1-acyl-sn-glycero-3-phosphate + phosphate [RHEA:34075]
  Location: Cell inner membrane; Multi-pass membrane protein
  Function: Catalyzes the transfer of an acyl group from acyl-phosphate (acyl-PO(4)) to glycerol-3-phosphate (G3P) to form lysophosphatidic acid (LPA). This enzyme utilizes acyl-phosphate as fatty acyl donor, but not acyl-CoA or acyl-ACP.
  Evidence for the pathway: by sequence model

Pathway: phospholipid metabolism (lipid metabolism) in Shewanella putrefaciens (strain CN-32 / ATCC BAA-453).
